Metabolic pathways in hepatocellular carcinoma
Novel chemoimmunotherapeutic strategy for hepatocellular carcinoma based on a genome-wide association study. Kaku Goto, et al. Sci Rep. 2016;6:38407. PMC5133582, F7

The relative levels of detected metabolites in PLC/PRF/5 cells are mapped in the indicated metabolic pathways including central carbon metabolism (A), urea cycle and related amino acid metabolism (B), lipid and related amino acid metabolisms (C), and nucleic acid metabolism (D), as line graphs at 0, 24, 48, and 72 h post-treatment with VOR. The pathway analysis was performed using Visualization and Analysis of Networks containing Experimental Data. N.D., not detected.

Candidate Homo sapiens genes, from OCR of the figure and alias matching: ACD, ACE, SLA, DAP, SCIN
